Pathway figure: MicroRNA Expression Profiling Reveals MiRNA Families Regulating Specific Biological Pathways in Mouse Frontal Cortex and Hippocampus
Paper: MicroRNA Expression Profiling Reveals MiRNA Families Regulating Specific Biological Pathways in Mouse Frontal Cortex and Hippocampus. Juuso Juhila, et al. PLoS One. 2011;6(6):e21495. PMC3120887, F5
Automatic matches of the figure's words to Homo sapiens gene names (unchecked): NSMAF, BAD, MAP3K1, CRAT, MAP2K4, JUN, DRD2, DRD1, DRD3, DRD5, DRD4, NCS1, PTH

Caption: Pathway analysis of predicted target genes of differentially expressed miRNA families and clusters was carried out to assess their putative biological functions. Specific pathways that are predicted to be regulated by several miRNAs from the same family/cluster were identified (for a list of pathways see ). (a) As an example, ceramide signaling pathway composed of miRNAs from miR-8 family and their predicted target genes is shown. (b) Dopamine signaling pathway including miR-34 family members and their predicted target genes.
